GINsim logical model, repository heshambarakat24/prolif-tex-atlas: MyModel_Combined_SimulationTest

The model is organized into nine functional modules representing
TCR signaling, MAPK activation, calcium/NFAT-driven exhaustion,
NFkB-mediated survival, apoptosis, cell cycle control, stress responses,
metabolic regulation, and mitochondrial dynamics.


Species
- TCR: levels 0-1. This node represents the TCR heterodimer, including the CD3 complex as well. It is an input node. The functional level 1 is analog to the antigen encounter. The early TCR signaling is reviewed in [2].
- CD28: levels 0-1. This node represents the costimulatory CD28 protein. It is an input node. The functional level 1 is analog to the ligation with CD80/CD86 molecule. The relevance of CD28 on the early TCR signaling is reviewed in [2].
- LCK: levels 0-1. This node represents the Src-family kinase LCK protein. Its action on the early TCR signaling is reviewed in [2].
- ZAP70: levels 0-1. This node represents the tyrosine kinase ZAP-70, one of the most relevant of the kinases involved on the early TCR signaling [2], [3]. It is a redox sensitive node [4], [5].
- LAT: levels 0-1. This node represent the scaffold protein LAT, important for the downstream signaling derived from the TCR activation [2]. It is a redox sensitive node [3], [4].
- SLP76: levels 0-1. This node represents the Src homology 2 (SH2) domain-containing leukocyte protein of 76 kDa, a substrate of ZAP70 connecting TCR signals with downstream activation of RAS and calcium pathways [2], [3].
- RASGRP: levels 0-1. RASGRP = DAG  This node represents the RAS exchange factor RASGRP1, an important activator of RAS during TCR activation [2].
- SOS: levels 0-1. This node represents the RAS activator protein SOS. It is an important mediator of the TCR signals [2], [3].
- GRB2: levels 0-1. This node represent the early TCR signaling protein GRB2 involved in the LAT signalosome.
- PLCg: levels 0-1. This node represents the phospholipase C gamma, an important signaling protein connecting the TCR signals with the downstream calcium currents [2], [3].
- PI3K: levels 0-1. HB: The PI3K branch was refined by explicitly defining AKT activation as dependent on PIP3, PDK1, and TORC2, while SGK activation was defined as dependent on PDK1 and TORC2. This preserved the mechanistic structure of the original TCR-redox model while avoiding spurious positive feedback through PKCθ.  This node represents the phosphatidylinositol 3'-kinase (PI3K), an important mediator of the CD28 signaling pathway [2], [3]. This node is important for the metabolic shift neccesary upon T cell activation [4].
- PIP3: levels 0-1. This node represents the second messenger phosphatidylinositol 3,4,5-trisphosphate (PIP3), important in the PI3K signaling pathway [2], [3].
- DAG: levels 0-1. This node represents the molecule diacylglycerol, an important second messenger downstream teh TCR signaling pathway [2].
- SHP2: levels 0-1. This node represent the tyrosine phosphatase SHP-2, an important negative modulator of the early TCR signaling. It is a redox sensitive node [2], [3].
- PTEN: levels 0-1. This node represents the phosphatase with sequence homology to tensin (PTEN), a negative modulator of PI3K signaling pathway. It is a redox sensitive node [2].
- RAS: levels 0-1. This node represents the small GTPase RAS, important for T cell activation [6].
- ORAI1: levels 0-1. This node represents the ORAI1 calcium channel. It is located at the cytoplasmic membrane, and is the main channel responsible for the Store Operated Calcium Entry (SOCE) in T cells [3], [4]. It is a redox sensitive protein [2].
- IP3: levels 0-1. This node represents the second messenger inositol-1,4,5-trisphosphate (IP3), produced by the action of the PLC gamma enzyme. It is an important connection between the TCR signals and the calcium currents [2], [3].
- IP3R: levels 0-1. This node represents the inositol trisphosphate receptor (IP3) located at the endoplasmic reticulum membrane. It is a calcium channel opened by the ligation with inositol-1,4,5-trisphosphate (IP3). It induces the depletion of the internal calcium stores [2]. It is a redox sensitive node [3].
- STIM: levels 0-1. This node represents the calcium sensor and activator of SOCE STIM1, located at the endoplasmic reticulum. It senses the depletion of the internal calcium reserves and activates ORAI1 [2], [3]. It is also a redox sensitive node [4], [5].
- Calmodulin: levels 0-1. CALM = cCa This node represents calmodulin, a sensor for intracellular calcium [2].  Branch 1: Calcineurin cCa → CALM → Calcineurin → NFAT cCa → CALM → Calcineurin → DRP1 This gives you:  exhaustion (NFAT → TOX / NR4A)  mitochondrial fission (via DRP1)  Branch 2: CAMK2 cCa → CALM → CAMK2 → AMPK This gives you:  metabolic/stress coupling
- Calcineurin: levels 0-1. Calcineurin = CALM This node represents the phosphatase calcineurin. This enzyme activates NFAT transcription factor upon elevated cytosolic calcium levels [2], [3], [4].  You asked: “Will I get mitochondrial fragmentation together with exhaustion?” Answer: YES — and that is correct biology Because: cCa → Calcineurin → NFAT → exhaustion cCa → Calcineurin → DRP1 → fission So: 👉 Same upstream signal (calcium) drives both exhaustion program mitochondrial fragmentation  This gives you: Shared upstream → diverging outcomes Then the system decides fate based on: AKT / ERK / TORC1 (growth) AMPK / p53
- RAF: levels 0-1. This node represents the serine/threonine kinase Raf-1, a MAPKKK upstream of ERK [2], [3], [4].
- MEK: levels 0-1. This node represents the mitogen-activated protein kinase kinase 7. It is an activator of ERK [2], [3].
- cCa: levels 0-1. Branch 1: Calcineurin cCa = IP3R OR ORAI1  You have two calcium inputs:  1. Fast ER release IP3R → cCa 2. Sustained SOCE IP3R → STIM → ORAI1 → cCa  This is actually better than most simplified models, because it captures:  transient calcium (IP3R)  sustained calcium (STIM/ORAI1)
- CAMK2: levels 0-1. Calcineurin = CALM HGNC:1461 15843557  This node represents the calcium/calmodulin-dependent protein kinase II. This enzyme connects the calcium waves with other signaling events important for T cells activation and proliferation [2].
- ERK: levels 0-1. This node represents the Extracellular regulated Kinase, a MAPK. It is an important regulator of T cells activation and proliferation [2], [3].
- NFAT: levels 0-1. CAMK2 = CALM This node represents the Nuclear Factor of Activated T cells. It is an important transcriptional regulator of T cell fate upon stimulation [2], [3]. In combination with AP1 it promotes activation, but alone it promotes anergy [4].  HB: NFAT should likely be kept in the model, because it provides a mechanistic link between TCR signalling and the exhaustion program, allowing the model to represent exhausted T cells that either retain or lose proliferative competence.
- PD1: levels 0-1. PD1 = external input  PD1 acts mainly by suppressing ERK/AKT/metabolic activation, and its effects on mitochondrial dynamics/ROS are best represented indirectly, not as a direct PD1 ⊣ DRP1 or PD1 → cROS edge. In T cells, PD-1 signaling has been reported to reduce Drp1 Ser616 phosphorylation and mitochondrial fragmentation via ERK1/2 and mTOR pathway suppression, and PD-1 ligation also suppresses glycolysis and favors FAO/metabolic restraint.
- NR4A: levels 0-1. NR4A = NFAT
- Exhaustion: levels 0-1. Exhaustion = TOX OR NR4A
- TOX: levels 0-1. TOX = NFAT
- DUSP4: levels 0-1
- CBLB: levels 0-1
- FYN: levels 0-1
- IKK: levels 0-1
- IkB: levels 0-1
- NFkB: levels 0-1
- FOS: levels 0-1
- AP1: levels 0-1
- IL2: levels 0-1
- CTLA4: levels 0-1
- TNFRSF9: levels 0-1
- AKT_Module: levels 0-1
- Inflammatory_Module: levels 0-1
- MYC_CellCycle_Module: levels 0-1
- PKCTheta: levels 0-1
- p38: levels 0-1
- TRAF2: levels 0-1
- CARD11: levels 0-1

Logical rules
- TCR: otherwise 0
   inputs: LCK (activates)
   PMID 19132916
- CD28: otherwise 0
   inputs: CTLA4 (inhibits), LCK (activates)
   PMID 27192564
- ZAP70: otherwise 0
   inputs: FYN (activates), LCK (activates), SHP2 (inhibits), CD28 (activates)
   PMID 1423621, PMID 16273097, PMID 25287889, PMID 11744042
- LAT: level 1 if ZAP70; otherwise 0
   inputs: ZAP70 (activates)
   PMID 9489702, PMID 10657671, PMID 11756537
- SLP76: level 1 if LAT and ZAP70; otherwise 0
   inputs: ZAP70 (activates), LAT (activates)
   PMID 8702662, PMID 10021361
- RASGRP: otherwise 0
   inputs: DAG (activates)
   PMID 15899849
- SOS: level 1 if GRB2 and RAS; otherwise 0
   inputs: RAS (activates), GRB2 (activates)
   PMID 9846483, PMID 17283063
- GRB2: level 1 if LAT; otherwise 0
   inputs: LAT (activates)
   PMID 9846483, PMID 8479536
- PLCg: level 1 if LAT and SLP76; otherwise 0
   inputs: LAT (activates), SLP76 (activates)
   PMID 17148460, PMID 11994416
- PI3K: level 1 if CD28 or SLP76; otherwise 0
   inputs: CBLB (inhibits), SLP76 (activates), CD28 (activates)
   PMID 11994416, PMID 8183372, PMID 12121659
- PIP3: level 1 if PI3K and not PTEN; otherwise 0
   inputs: PTEN (inhibits), PI3K (activates)
   PMID 12670391, PMID 30692200
- DAG: level 1 if PLCg; otherwise 0
   inputs: PLCg (activates)
   PMID 17548359
- SHP2: level 1 if not LCK; otherwise 0
   inputs: PD1 (activates)
   PMID 17982034, PMID 20682913
- PTEN: level 1 if not LCK; otherwise 0
   inputs: LCK (inhibits)
   PMID 15534200
- RAS: level 1 if RASGRP or SOS; otherwise 0
   inputs: SOS (activates), RASGRP (activates)
   PMID 10807788, PMID 9582122, PMID 15899849, PMID 9846483, PMID 17283063
- ORAI1: level 1 if STIM; otherwise 0
   inputs: STIM (activates)
   PMID 20354224, PMID 19754898, PMID 16582901
- IP3: level 1 if PLCg; otherwise 0
   inputs: PLCg (activates)
   PMID 26052328, PMID 23805141
- IP3R: level 1 if IP3; otherwise 0
   inputs: IP3 (activates)
   PMID 26052328, PMID 30228182
- STIM: level 1 if IP3R; otherwise 0
   inputs: IP3R (activates)
   PMID 15866891, PMID 16005298, PMID 24053140, PMID 28900911
- Calmodulin: level 1 if cCa; otherwise 0
   inputs: cCa (activates)
   PMID 19290928
- Calcineurin: level 1 if Calmodulin; otherwise 0
   inputs: Calmodulin (activates)
   PMID 1715244, PMID 27941787, PMID 11015619
- RAF: otherwise 0
   inputs: RAS (activates)
   PMID 9826444, PMID 14737111, PMID 19542438
- MEK: level 1 if RAF; otherwise 0
   inputs: RAF (activates)
   PMID 19542438, PMID 12899942
- cCa: level 1 if IP3R or ORAI1; level 1 if active inputs are exactly {}; otherwise 0
   inputs: IP3R (activates), ORAI1 (activates)
   PMID 29030115, PMID 30622345, PMID 26100311, PMID 23408835
- CAMK2: level 1 if Calmodulin; otherwise 0
   inputs: Calmodulin (activates)
   PMID 15843557
- ERK: otherwise 0
   inputs: MEK (activates), DUSP4 (inhibits)
   PMID 19017950, PMID 26990855
- NFAT: level 1 if Calcineurin; otherwise 0
   inputs: Calcineurin (activates)
   PMID 20725108, PMID 12975316, PMID 25680272
- PD1: otherwise 0
   inputs: FYN (activates), LCK (activates)
- NR4A: level 1 if NFAT; otherwise 0
   inputs: NFAT (activates)
- Exhaustion: otherwise 0
   inputs: NR4A (activates), TOX (activates)
- TOX: otherwise 0
   inputs: NFAT (activates)
- DUSP4: otherwise 0
   inputs: ERK (activates)
- CBLB: otherwise 0
   inputs: LCK (activates)
- FYN: otherwise 0
   inputs: TCR (activates)
- IKK: otherwise 0
   inputs: PKCTheta (activates), CARD11 (activates)
- IkB: otherwise 0
   inputs: IKK (inhibits)
- NFkB: otherwise 0
   inputs: TRAF2 (activates), IkB (inhibits)
- FOS: otherwise 0
   inputs: ERK (activates)
- AP1: otherwise 0
   inputs: FOS (activates)
- IL2: otherwise 0
   inputs: AP1 (activates), NFkB (activates), NFAT (activates)
- AKT_Module: otherwise 0
   inputs: PIP3 (activates), TNFRSF9 (activates)
- Inflammatory_Module: otherwise 0
   inputs: p38 (activates), NFkB (activates)
- MYC_CellCycle_Module: otherwise 0
   inputs: ERK (activates)
- PKCTheta: otherwise 0
   inputs: DAG (activates)
- p38: otherwise 0
   inputs: ZAP70 (activates)
- TRAF2: otherwise 0
   inputs: TNFRSF9 (activates)
- CARD11: otherwise 0
   inputs: CAMK2 (activates)